A pathway in Homo sapiens.

Steps of the pathway (the order is not curated; it follows the arrows of the diagram):
1. RNF2 inhibits Histone H2A {Ub}
2. Histone H2A {Ub} inhibits DUSP6 (dashed line)
3. DUSP6 leads to DUSP6
4. DUSP6 inhibits (MAPK1, MAPK3)
5. (MAPK1, MAPK3) leads to (MAPK1, MAPK3) (dashed line)
6. (MAPK1, MAPK3) leads to [MAP/ERK signaling]
7. [MAP/ERK signaling] leads to Cell proliferation
8. PRC2 (EED:EZH2:SUZ12 complex) inhibits Histone H3 {Me}
9. Histone H3 {Me} inhibits DUSP6 (dashed line)

Also drawn, without a connecting line: Histone H3 (H3F3A (H3-3A), H3F3B (H3-3B), HIST1H3D (H3C4), HIST1H3J (H3C12), HIST2H3A (H3C15), HIST2H3C (H3C14), HIST2H3D (H3C13), HIST1H3C, HIST1H3G (H3C8), HIST1H3H (H3C10), HIST1H3A (H3C1), HIST1H3F (H3C7), HIST1H3B, HIST1H3I (H3C11), HIST1H3E (H3C6)); Histone H2A (H2AFB1 (H2AB1), H2AFB2 (H2AB2), H2AFB3 (H2AB3), H2AFJ (H2AJ), H2AFV (H2AZ2), H2AFX (H2AX), H2AFY (MACROH2A1), H2AFY2 (MACROH2A2), H2AFZ (H2AZ1))

Gene products (35): H2AB1, H2AB2, MAPK1, MAPK3, DUSP6, EED, EZH2, SUZ12, PCGF1, BCOR, KDM2B, BCL6, RNF2, H3-3A, H3-3B, H3C4, H3C12, H3C15, H3C14, H3C13, HIST1H3C, H3C8, H3C10, H3C1, H3C7, HIST1H3B, H3C11, H3C6, H2AB3, H2AJ, H2AZ2, H2AX, MACROH2A1, MACROH2A2, H2AZ1

This is the pathway: FBXL10 enhancement of MAP/ERK signaling in diffuse large B-cell lymphoma
Homo sapiens pathway, WikiPathways WP4553
Classified as: altered extracellular signal-regulated Raf/Mek/Erk signaling pathway; B cell; disease of cellular proliferation; diffuse large B-cell lymphoma

FBXL10, a member of Polycomb repressive complexes, is overexpressed in human diffuse large B-cell lymphoma tissues and cell lines. FBXL10 silences the expression of DUSP6 through recruitment of polycomb repressuive complexes, which leads to the deposition of repressive histone modifications in the DUPS6 promoter. DUSP6 is a ERK1/2 (MAPK1/MAPK3) phosphatase and with lower levels of DUSP6, ERK1/2 remain phosphorylated and thus activates downstream ERK/MAPK signaling and ultimately cell proliferation.
Based on figure 7 in Zhao et al.

Linked pathways: MAP/ERK signaling
Diagram labels: Diffuse large B-cell lymphoma; Non-canonical PRC1 complex; PRC2 complex
References:
- Zhao X et al. (2018) FBXL10 contributes to the development of diffuse large B-cell lymphoma by epigenetically enhancing ERK1/2 signaling pathway. Cell Death Dis. PMID 29352142